Short/branched chain specific acyl-CoA dehydrogenase, mitochondrial (gene ACADSB, UniProt Q5EAD4, BMDBP00888)

Organism: Bos taurus
Type: enzyme
EC: 1.3.8.1, 1.3.8.5
General function: Lipid transport and metabolism
Specific function: Has greatest activity toward short branched chain acyl-CoA derivative such as (s)-2-methylbutyryl-CoA, isobutyryl-CoA, and 2-methylhexanoyl-CoA as well as toward short straight chain acyl-CoAs such as butyryl-CoA and hexanoyl-CoA. Can use valproyl-CoA as substrate and may play a role in controlling the metabolic flux of valproic acid in the development of toxicity of this agent (By similarity).

Reactions:
Isobutyryl-CoA + electron-transfer flavoprotein => Methacrylyl-CoA + Reduced electron-transfer flavoprotein
2-Methylbutyryl-CoA + electron-transfer flavoprotein => Tiglyl-CoA + Reduced electron-transfer flavoprotein

Associated metabolites:
FAD

Pathways:
Fatty Acid Metabolism (SMP0087172); Lipid metabolism; Mitochondrial fatty acid beta-oxidation; Valine, Leucine, and Isoleucine Degradation (SMP0087234)